MNXR198523: S-Adenosyl-L-methionine:ethanolamine-phosphate N-methyltransferase Glycerophospholipid metabolism

Reaction: S-adenosyl-L-homocysteine (MNXM1102167) + N-methylethanolamine phosphate (MNXM1491) + H(+) (MNXM1) = S-adenosyl-L-methionine (MNXM1363767) + phosphoethanolamine (MNXM187)
Mass and charge balanced.
Compounds:
- S-adenosyl-L-homocysteine (MNXM1102167; chebi:57856), C14H20N6O5S, charge 0, SMILES NC1=NC=NC2=C1N=CN2[C@@H]1O[C@H](CSCC[C@H]([NH3+])C(=O)[O-])[C@@H](O)[C@H]1O
- N-methylethanolamine phosphate (MNXM1491; chebi:57781), C3H9NO4P, charge -1, SMILES C[NH2+]CCOP(=O)([O-])[O-]
- H(+) (MNXM1; mnx:PROTON), H, charge 1, SMILES [H+]
- S-adenosyl-L-methionine (MNXM1363767; chebi:59789), C15H23N6O5S, charge 1, SMILES C[S+](CC[C@H]([NH3+])C(=O)[O-])C[C@H]1O[C@@H](N2C=NC3=C2N=CN=C3N)[C@H](O)[C@@H]1O
- phosphoethanolamine (MNXM187; chebi:58190), C2H7NO4P, charge -1, SMILES [NH3+]CCOP(=O)([O-])[O-]
EC numbers: 2.1.1.103 (phosphoethanolamine N-methyltransferase)

The same reaction in each source database:
- BiGG r0480 (S-Adenosyl-L-methionine:ethanolamine-phosphate N-methyltransferase Glycerophospholipid metabolism): S-Adenosyl-L-homocysteine + H+ + N-methylethanolaminium phosphate(1-) = S-Adenosyl-L-methionine + Ethanolamine phosphate C2H7NO4P
- KEGG R02037 (S-adenosyl-L-methionine:ethanolamine-phosphate N-methyltransferase): S-Adenosyl-L-methionine + Ethanolamine phosphate <=> S-Adenosyl-L-homocysteine + N-Methylethanolamine phosphate
- MetaCyc 2.1.1.103-RXN: S-adenosyl-L-methionine + O-phosphoethanolamine => H+ + S-adenosyl-L-homocysteine + N-methylethanolamine phosphate
- Rhea 20365: phosphoethanolamine + S-adenosyl-L-methionine = N-methylethanolamine phosphate + S-adenosyl-L-homocysteine + H(+)
- ModelSEED rxn01478 (S-Adenosyl-L-methionine:ethanolamine-phosphate N-methyltransferase; Phosphoethanolamine N-methyltransferase; R02037; S-adenosyl-L-methionine:ethanolamine-phosphate N-methyltransferase; phosphoethanolamine N-methyltransferase; phosphoethanolamine methyltransferase): S-Adenosyl-L-methionine + Phosphoethanolamine = S-Adenosyl-homocysteine + H+ + N-Methylethanolamine phosphate
- ModelSEED rxn32327 (Phosphoethanolamine N-methyltransferase; S-Adenosyl-L-methionine:ethanolamine-phosphate N-methyltransferase; S-adenosyl-L-methionine:ethanolamine-phosphate N-methyltransferase; phosphoethanolamine N-methyltransferase; phosphoethanolamine methyltransferase; rxn37_r): S-Adenosyl-L-methionine + Phosphoethanolamine = S-Adenosyl-homocysteine + H+ + N-Methylethanolamine phosphate
- VMH r0480: S-Adenosyl-L-methionine + O-phosphonatoethanaminium(1-) => h + S-Adenosyl-L-homocysteine + N-methylethanolaminium phosphate(1-)
